Compound: 4''-O-Carbamoyl ansamitocinoside P-3
KEGG compound C20140
Also called: ACGP-3

[Properties]
  Formula: C38H52ClN3O15
  Exact mass: 825.3087
  Mol weight: 826.28

[Reactions]
  Ansamitocinoside P-3 + Carbamoyl phosphate <=> 4''-O-Carbamoyl ansamitocinoside P-3 + Orthophosphate (R09858, EC 2.1.3.-)

[Pathways]
  Biosynthesis of ansamycins (map01051)
  Biosynthesis of secondary metabolites (map01110)

[Classification]
  Lipids > PK  Polyketides > PK05 Ansamycins and related polyketides

[Cross-references]
  PubChem: 135626600
  ChEBI: 144408
